Crotoxin complex, aCA1/2/4-bCA1-CBd variant
Organism: Crotalus durissus terrificus
Complex Portal accession: CPX-7362
Assembly: Heterotetramer

Class I, beta-neurotoxin, composed of an acidic, non-toxic and non-enzymatic subunit (CA), and a basic, weakly toxic, phospholipase A2 protein (CB). The neurotoxin causes paralysis by both pre- and postsynaptic blocking of acetylcholine signalling. The CA subunit increases the lethal potency of the uncomplexed CB subunit by enabling the toxin to reach the specific protein crotoxin receptor at the neuromuscular junction.

Properties: Class I complex variants, composed of CBb, CBc, CBd with any of the CA isoforms, contain very stable complexes (half-life 10-20 min, Kd = 4.5 nM) of high toxicity and low PLA2 activity. The noncovalent complex is stabilized by numerous hydrophobic contacts, seven intermolecular polar contacts and a chloride binding site. Both the alpha- and beta-chain of CA2 contribute to the buried surface interface with the CB subunit.

Gene Ontology: phospholipase A2 activity (GO:0004623); extracellular region (GO:0005576); toxin activity (GO:0090729)

Components:
- Phospholipase A2 crotoxin basic subunit CBd (Fragment), UniProt C0HM14, 1 copy
- calcium(2+) (CHEBI:29108), 1 copy
- Phospholipase A2 homolog crotoxin acid subunit CA, UniProt P08878-PRO_0000022854, 1 copy
- Phospholipase A2 homolog crotoxin acid subunit CA, UniProt P08878-PRO_0000022858, 1 copy
- Phospholipase A2 homolog crotoxin acid subunit CA, UniProt P08878-PRO_0000420454, 1 copy

EC: 3.1.1.4
Rhea reactions: RHEA:15801
Evidence: biological system reconstruction evidence based on paralogy evidence used in manual assertion (ECO:0005546)
References: PMID 20109480, PMID 21787789, PMID 8513799